# Transferred to 1.12.7.2
EC 1.12.1.1
Class: Oxidoreductases > Acting on hydrogen as donor > With NAD+ or NADP+ as acceptor

[Comment]
Transferred entry: peroxidase. Now EC 1.12.7.2, ferredoxin hydrogenase

[History]
EC 1.12.1.1 created 1965, deleted 1972
